YNCL0001W (SGD:S000006683)
GO-CAM causal activity model. Organism: Saccharomyces cerevisiae S288C.

Annotated activities:
- YNCL0001W acts in translational elongation [curator inference: PMID 9023104]
- YNCL0001W has triplet codon-amino acid adaptor activity [match to sequence model: PMID 9023104]
Other statements:
- YNCL0001W (located in cytosol) [curator inference: PMID 9023104]